(5E)-tetradecenoyl-CoA + (R)-carnitine = (5E)-tetradecenoyl-(R)-carnitine + CoA
Rhea reaction RHEA:49836

Left side:
- (5E)-tetradecenoyl-CoA [(5E)-tetradecenoyl-CoA(4−)]: CHEBI:131943; formula C35H56N7O17P3S, charge -4; SMILES CCCCCCCC/C=C/CCCC(=O)SCCNC(=O)CCNC(=O)[C@H](O)C(C)(C)COP(=O)([O-])OP(=O)([O-])OC[C@H]1O[C@@H](n2cnc3c(N)ncnc32)[C@H](O)[C@@H]1OP(=O)([O-])[O-]
- (R)-carnitine: CHEBI:16347; formula C7H15NO3, charge 0; SMILES C[N+](C)(C)C[C@H](O)CC(=O)[O-]
Right side:
- (5E)-tetradecenoyl-(R)-carnitine [(5E)-tetradecenoyl-L-carnitine]: CHEBI:131957; formula C21H39NO4, charge 0; SMILES CCCCCCCC/C=C/CCCC(=O)O[C@H](CC(=O)[O-])C[N+](C)(C)C
- CoA [coenzyme A(4−)]: CHEBI:57287; formula C21H32N7O16P3S, charge -4; SMILES CC(C)(COP(=O)([O-])OP(=O)([O-])OC[C@H]1O[C@@H](n2cnc3c(N)ncnc32)[C@H](O)[C@@H]1OP(=O)([O-])[O-])[C@@H](O)C(=O)NCCC(=O)NCCS
Reaction SMILES (left to right): CCCCCCCC/C=C/CCCC(=O)SCCNC(=O)CCNC(=O)[C@H](O)C(C)(C)COP(=O)([O-])OP(=O)([O-])OC[C@H]1O[C@@H](N2C=NC3=C2N=CN=C3N)[C@H](O)[C@@H]1OP(=O)([O-])[O-].C[N+](C)(C)C[C@H](O)CC(=O)[O-]>>CCCCCCCC/C=C/CCCC(=O)O[C@H](CC(=O)[O-])C[N+](C)(C)C.CC(C)(COP(=O)([O-])OP(=O)([O-])OC[C@H]1O[C@@H](N2C=NC3=C2N=CN=C3N)[C@H](O)[C@@H]1OP(=O)([O-])[O-])[C@@H](O)C(=O)NCCC(=O)NCCS
Status: approved, chemically balanced.
Specific form of: (R)-carnitine + an acyl-CoA = an O-acyl-(R)-carnitine + CoA (RHEA:45068); a fatty acyl-CoA + (R)-carnitine = a fatty acyl-L-carnitine + CoA (RHEA:78751)

Literature: PMID:15466478
